Causal activity model. Organism: Mus musculus.

1. peptidyl-lysine 5-dioxygenase activity, enabled by Jmjd6 [sequence orthology: GO_REF:0000096, MGI:MGI:4834177]
   input: Liat1 [PMID 33443146]
   occurs in: nucleus [PMID 33443146]
   part of: negative regulation of protein homooligomerization (part of membraneless organelle assembly) [PMID 33443146]
   directly negatively regulates (-) step 2 (Liat1 molecular condensate scaffold activity) [sequence orthology: GO_REF:0000096, MGI:MGI:4834177]
2. molecular condensate scaffold activity, enabled by Liat1 [direct assay: PMID 33443146]
   occurs in: nucleolus [PMID 33443146]
   part of: membraneless organelle assembly [PMID 33443146]

Gene products: Jmjd6, Liat1

Model: Regulation of nucleolar liquid-liquid phase separation by LIAT1. (Mouse)
I was logged as Patrick when I did this model, I don't know how I was logged as him.